Bosutinib Drug Metabolism Action Pathway (PW145726)

Organism: Homo sapiens
Category: Drug Action

Compounds and other labels in the diagram:
Bosutinib